Leukemic microenvironment supports survival of acute lymphoblastic leukemia (ALL) cells and their immune evasion through multiple interactions
Mechanisms of Immune Evasion in Acute Lymphoblastic Leukemia. Agata Pastorczak, et al. Cancers (Basel). 2021 Apr;13(7):1536. PMC8037152, F1

Leukemic microenvironment supports survival of acute lymphoblastic leukemia (ALL) cells and their immune evasion through multiple interactions. Various cell populations shape the leukemic microenvironment. Regulatory T cells (Tregs) secrete inhibitory cytokines that suppress the cytotoxic activity of T cells and reduce macrophage phagocytosis. Granulocytic Monocyte Derived Suppressor Cells (G-MDSC) produce reactive oxygen species (ROS) that inhibit activity of T cells and natural killer (NK) cells. NK cells express low levels of natural cytotoxicity triggering receptor p46 (NKp46) activating receptor, while ALL cells downregulate major histocompatibility complex class I-related chains A/B (MIC-A/B)-a ligand for natural killer group 2 member D (NKG2D) activating receptor. ALL also drives NK cell dysfunction by secreting immunosuppressive transforming growth factor beta (TGF-β). Mesenchymal stem cells (MSCs) secrete chemokines, e.g., C-X-C chemokine ligand 12 (CXCL12), which binds C-X-C chemokine receptor type 4 (CXCR4) and promotes ALL engraftment into the vascular niche. Furthermore, MSCs protect ALL cells against the treatment by secretion of galectin-3, which activates the nuclear factor kappa-light-chain-enhancer of activated B cells (NF-κB) pathway. MSCs also secrete metabolites, such as asparagine, which reduces the cytotoxicity of L-asparaginase. Non-classical (CD16+) monocytes infiltrate the leukemic microenvironment and are thought to be involved in ALL cells protection. Macrophages from the leukemic niche acquire immunosuppressive properties and secrete tumor-promoting cytokine TGF-β. Their phagocytic activity is reduced by the interaction of signal regulatory protein α (SIRPα) with cluster of differentiation 47 (CD47)—a “do not eat me signal” expressed by leukemic cells. The figure was created in BioRender (https://biorender.com/; accessed on 27 February 2021). Other abbreviations: CD200, cluster of differentiation 200; CD200R, CD 200 receptor; G-MDSC, Granulocytic Monocyte Derived Suppressor Cells; IL-10, Interleukin 10; TIM3, T-cell immunoglobulin domain and mucin domain 3.

Automatic matches of the figure's words to Homo sapiens gene names (unchecked): CD47, CD200, CXCL12, CXCR4, MSC
Automatic matches of the figure's words to Mus musculus gene names (unchecked): Cd47, Cd200, Cxcl12, Cxcr4, Msc
